MNXR120909: 3-vinylbacteriochlorophyllide d 3(1)-hydratase

Reaction: 8,12-diethyl-3-vinylbacteriochlorophyllide d (MNXM162403) + H2O (WATER) = (31R)-8,12-diethylbacteriochlorophyllide d (MNXM163621) + H(+) (MNXM1)
Mass and charge balanced.
Compounds:
- 8,12-diethyl-3-vinylbacteriochlorophyllide d (MNXM162403; chebi:90964), C34H33MgN4O3, charge -1, SMILES C=CC1=C(C)C2=CC3=[N+]4C(=C5CC(=O)C6=C5N5C(=C6CC)C=C6C(CC)=C(C)C7=[N+]6[Mg-2]54N2C1=C7)[C@@H](CCC(=O)[O-])[C@@H]3C
- H2O (WATER; mnx:WATER), H2O, charge 0, SMILES [H]O[H]
- (31R)-8,12-diethylbacteriochlorophyllide d (MNXM163621; metacycM:CPD-18848), C34H34MgN4O4, charge -2, SMILES CCC1=C(C)C2=CC3=C([C@@H](C)O)C(C)=C4C=C5[C@@H](C)[C@H](CCC(=O)[O-])C6=N5~[Mg]5(N43)N3C(=CC1=N2~5)C(CC)=C1C(=O)[CH-]C6=C13
- H(+) (MNXM1; mnx:PROTON), H, charge 1, SMILES [H+]
EC numbers: 4.2.1.169 (3-vinylbacteriochlorophyllide d 3(1)-hydratase)

The same reaction in each source database:
- MetaCyc RXN-17435: (31R)-8,12-diethylbacteriochlorophyllide d <= 8,12-diethyl-3-vinylbacteriochlorophyllide d + H2O
